Organism: Homo sapiens
Source: UniProt tissue, tissue

Members (3):
1. DSE, GBA3, KL

Category: Renal cell carcinomas